Biosynthesis of steffimycin D in Streptomyces steffisburgensis

Organism: Streptomyces steffisburgensis (NCBI taxon 68271)
Biosynthetic class: PKS, Type II; saccharide, hybrid/tailoring
Locus: AM156932.1. Evidence linking the locus to the compound: Knock-out studies; Heterologous expression
Annotation: completeness complete, quality questionable.

Compounds
- steffimycin D: C28H32O12, 560.1894 Da; SMILES COC1C(O)C(O)C(C)OC1OC1C(OC)C(C)(O)CC2=CC3=C(C(O)=C12)C(=O)C1=C(C=C(OC)C=C1O)C3=O; bioactivity: antibacterial, cytotoxic; database ids npatlas:NPA012312

Genes, in cluster order
- CAJ42313.1: putative inosine monophosphate dehydrogenase
- CAJ42314.1: hypothetical protein
- CAJ42315.1: putative transcriptional regulator
- CAJ42316.1: putative ribulose-phosphate 3-epimerase
- sfrA (CAJ42317.1): putative membrane protein. predicted role: biosynthetic, additional
- stfS (CAJ42318.1): acyl carrier protein. predicted role: biosynthetic, additional; domain order ACP
- stfK (CAJ42319.1): chain length factor. predicted role: biosynthetic; domain order PKS_KS(Iterative-KS)
- stfP (CAJ42320.1): ketoacyl synthase. predicted role: biosynthetic; domain order PKS_KS(Iterative-KS)
- stfOI (CAJ42321.1): monooxygenase
- stfT (CAJ42322.1): ketoreductase. predicted role: biosynthetic, additional; domain order PKS_KR
- stfX (CAJ42323.1): cyclase. role: scaffold biosynthesis (shown by knock-out)
- stfY (CAJ42324.1): cyclase
- stfRI (CAJ42325.1): SARP family regulator. predicted role: regulatory
- stfRII (CAJ42326.1): transcriptional regulator. predicted role: regulatory
- stfQ (CAJ42327.1): aromatase. predicted role: biosynthetic, additional; domain order Polyketide_cyc
- stfMI (CAJ42328.1): O-methyl transferase
- stfC (CAJ42329.1): SWIM Zn-finger
- stfD (CAJ42330.1): SNF2 related domain
- sfrB (CAJ42331.1): putative transmembrane efflux protein. predicted role: transport
- stfRIII (CAJ42332.1): putative transcriptional regulator. predicted role: regulatory
- stfPI (CAJ42333.1): cytochrome P450. predicted role: biosynthetic, additional; domains p450
- stfE (CAJ42334.1): dehydrogenase. predicted role: biosynthetic, additional
- stfOII (CAJ42335.1): putative oxygenase
- stfMII (CAJ42336.1): O-methyl transferase
- stfF (CAJ42337.1): putative 5-chloromuconolactone dehalogenase
- stfG (CAJ42338.1): glycosyltransferase. role: tailoring (shown by knock-out); domains MGT
- stfPII (CAJ42339.1): cytochrome P450-like. predicted role: biosynthetic, additional; domains p450
- stfMIII (CAJ42340.1): O-methyl transferase
- CAJ42341.1: hypothetical protein
- CAJ42342.1: hypothetical protein
- CAJ42343.1: putative trypsin-like serine protease
- CAJ42344.1: hypothetical protein
- CAJ42345.1: hypothetical Sun-family protein
- CAJ42346.1: putative methionyl-tRNA formyltransferase. predicted role: biosynthetic, additional
- CAJ42347.1: hypothetical protein
- CAJ42348.1: putative primosomal protein N'

References: PMID 16751529